inositol-1,4-bisphosphate 1-phosphatase (EC 3.1.3.57): catalytic mechanism

Inositol polyphosphate 1 -phosphatase (l-ptase) removes the l-position phosphate from inositol 1,4-bisphosphate, yielding inositol 4-phosphate. l-Ptase is a ubiquitous monomeric enzyme that requires Mg2+ for activity and is potently inhibited by Li+, leading to its use in therapeutic targets of lithium treatment for manic-depressive illnesses.
Reference protein: Inositol polyphosphate 1-phosphatase, INPP1 (P21327) of Bos taurus (Bovine)
Reaction: 1D-myo-inositol 1,4-bisphosphate(4-) (CHEBI:58282) + water (CHEBI:15377) => 1D-myo-inositol 4-phosphate(2-) (CHEBI:58469) + hydrogenphosphate (CHEBI:43474)

Catalytic residues:
- Glu79 (Glu79 in PDB 1inp chain A, CATH 3.30.540.10): metal ligand
- Asp54 (Asp54 in PDB 1inp chain A, CATH 3.30.540.10): electrostatic stabiliser, proton acceptor, proton donor
- Asp153 (Asp153 in PDB 1inp chain A, CATH 3.30.540.10): metal ligand
- Asp156 (Asp156 in PDB 1inp chain A, CATH 3.30.540.10): metal ligand
- Asp317 (Asp317 in PDB 1inp chain A, CATH 3.40.190.80): metal ligand
- Ile155 (Ile155 in PDB 1inp chain A, CATH 3.30.540.10), main-N: metal ligand
- Thr158 (Thr158 in PDB 1inp chain A, CATH 3.30.540.10): electrostatic stabiliser, enhance reactivity, increase nucleophilicity, proton acceptor, proton donor, proton relay

Mechanism proposal 1 (rating 3 of 3): As with most phosphatases the mechanism involves nucleophilic attack on the phosphate group. The nucleophile is an activated water molecule, which is co-ordinated to two magnesium cofactors and then activated by Thr158. This attacks the phosphate group forming a trigonal bipyramidal intermediate which is stabilised by the magnesium ions, break down of this leads to the the inositol 4-phosphate.
Step 1. The Asp54/Thr158 network deprotonates a water molecule activating it for nucleophilic attack on the phosphate. The penta-covalent intermediate formed is stabilized by the magnesium ions.
Step 2. The intermediate collapses yielding inositol 4-phosphate.
Step 3. Inferred step- product is protonated and the enzyme is regenerated in its native state.
Chemical components: bimolecular nucleophilic addition, inferred reaction step, overall product formed, native state of enzyme regenerated, proton relay, unimolecular elimination by the conjugate base, overall reactant used, proton transfer
References: Crystal structure of an enzyme displaying both inositol-polyphosphate-1-phosphatase and 3′-phosphoadenosine-5′-phosphate phosphatase activities: a novel target of lithium therapy (PMID:11812139); Crystal structure of inositol polyphosphate 1-phosphatase at 2.3-A resolution. (PMID:7947723); Structural elucidation of a dual-activity PAP phosphatase-1 from Entamoeba histolytica capable of hydrolysing both 3'-phosphoadenosine 5'-phosphate and inositol 1,4-bisphosphate. (PMID:25004978)
